glycyl-SfmB (cpd37059) in ModelSEED biochemistry

formula C16H30N4O9PR2S, charge 1; SMILES *[NH2+][C@@H](COP(=O)([O-])OCC(C)(C)[C@@H](O)C(=O)NCCC(=O)NCCSC(=O)C[NH3+])C(*)=O

Synonyms: a glycyl-[SfmB glycyl-carrier-protein]

MetaCyc glycyl-SfmB

Formed in:
- ATP + Glycine + ACP <=> PPi + AMP + glycyl-SfmB (rxn47247)
Consumed in:
- Acyl-[acyl-carrier protein] + L-alanyl-SfmA + glycyl-SfmB <=> 2 H+ + 2 ACP + Acyl-alanylglycinyl-SfmB (rxn41412)